Reaction catalysed:
- (2R)-2-O-(alpha-D-glucopyranosyl)-3-phospho-glycerate + GDP-alpha-D-mannose = (2R)-2-O-[alpha-D-mannopyranosyl-(1->2)-alpha-D-glucopyranosyl]-3-phospho-glycerate + GDP + H(+)
Rhea reactions: (2R)-2-O-(alpha-D-glucopyranosyl)-3-phospho-glycerate + GDP-alpha-D-mannose = (2R)-2-O-[alpha-D-mannopyranosyl-(1->2)-alpha-D-glucopyranosyl]-3-phospho-glycerate + GDP + H(+) (RHEA:31323)

Swiss-Prot proteins (1 in 1 organisms):
- Petrotoga mobilis (strain DSM 10674 / SJ95): mggA (A9BHJ0)

This is EC 2.4.1.270, mannosylglucosyl-3-phosphoglycerate synthase.
Class: Transferases (EC 2.-.-.-) > Glycosyltransferases (EC 2.4.-.-) > Hexosyltransferases (EC 2.4.1.-)
Comments:
- The enzyme is involved in synthesis of 2-[2-O-(alpha-D-mannopranosyl)-alpha-D-glucopyranosyl]-D-glycerate.
- Petrotoga miotherma and Petrotoga mobilis accumulate this compound in response to water stress imposed by salt.
